Organism: Listeria monocytogenes serotype 4a (strain HCC23)

Sub-pathway: L-histidine from 5-phospho-alpha-D-ribose 1-diphosphate
Step 1 of 9: ATP phosphoribosyltransferase, gene hisG (LMHCC_2063), UniProt B8DA57, EC 2.4.2.17
  1-(5-phospho-beta-D-ribosyl)-ATP + diphosphate = 5-phospho-alpha-D-ribose 1-diphosphate + ATP [RHEA:18473]
  Location: Cytoplasm
  Function: Catalyzes the condensation of ATP and 5-phosphoribose 1-diphosphate to form N'-(5'-phosphoribosyl)-ATP (PR-ATP). Has a crucial role in the pathway because the rate of histidine biosynthesis seems to be controlled primarily by regulation of HisG enzymatic activity.
  Evidence for the pathway: by sequence model
Step 1 of 9: ATP phosphoribosyltransferase regulatory subunit, gene hisZ (LMHCC_2062), UniProt B8DA56
  Location: Cytoplasm
  Function: Required for the first step of histidine biosynthesis. May allow the feedback regulation of ATP phosphoribosyltransferase activity by histidine.
  Evidence for the pathway: by sequence model
Step 2 of 9: Phosphoribosyl-ATP pyrophosphatase, gene hisE (LMHCC_2070), UniProt B8DA64, EC 3.6.1.31
  1-(5-phospho-beta-D-ribosyl)-ATP + H2O = 1-(5-phospho-beta-D-ribosyl)-5'-AMP + diphosphate + H(+) [RHEA:22828]
  Location: Cytoplasm
  Evidence for the pathway: by sequence model
Step 3 of 9: Phosphoribosyl-AMP cyclohydrolase, gene hisI (LMHCC_2069), UniProt B8DA63, EC 3.5.4.19
  1-(5-phospho-beta-D-ribosyl)-5'-AMP + H2O = 1-(5-phospho-beta-D-ribosyl)-5-[(5-phospho-beta-D-ribosylamino)methylideneamino]imidazole-4-carboxamide [RHEA:20049]
  Cofactors: Mg(2+), Zn(2+)
  Location: Cytoplasm
  Function: Catalyzes the hydrolysis of the adenine ring of phosphoribosyl-AMP.
  Evidence for the pathway: by sequence model
Step 4 of 9: 1-(5-phosphoribosyl)-5-[(5-phosphoribosylamino)methylideneamino] imidazole-4-carboxamide isomerase, gene hisA (LMHCC_2067), UniProt B8DA61, EC 5.3.1.16
  1-(5-phospho-beta-D-ribosyl)-5-[(5-phospho-beta-D-ribosylamino)methylideneamino]imidazole-4-carboxamide = 5-[(5-phospho-1-deoxy-D-ribulos-1-ylimino)methylamino]-1-(5-phospho-beta-D-ribosyl)imidazole-4-carboxamide [RHEA:15469]
  Location: Cytoplasm
  Evidence for the pathway: by sequence model
Step 5 of 9: Imidazole glycerol phosphate synthase subunit HisF, gene hisF (LMHCC_2068), UniProt B8DA62, EC 4.3.2.10
  5-[(5-phospho-1-deoxy-D-ribulos-1-ylimino)methylamino]-1-(5-phospho-beta-D-ribosyl)imidazole-4-carboxamide + L-glutamine = D-erythro-1-(imidazol-4-yl)glycerol 3-phosphate + 5-amino-1-(5-phospho-beta-D-ribosyl)imidazole-4-carboxamide + L-glutamate + H(+) [RHEA:24793]
  Location: Cytoplasm
  Function: IGPS catalyzes the conversion of PRFAR and glutamine to IGP, AICAR and glutamate. The HisF subunit catalyzes the cyclization activity that produces IGP and AICAR from PRFAR using the ammonia provided by the HisH subunit.
  Evidence for the pathway: by sequence model
Step 5 of 9: Imidazole glycerol phosphate synthase subunit HisH, gene hisH (LMHCC_2066), UniProt B8DA60, EC 4.3.2.10, 3.5.1.2
  5-[(5-phospho-1-deoxy-D-ribulos-1-ylimino)methylamino]-1-(5-phospho-beta-D-ribosyl)imidazole-4-carboxamide + L-glutamine = D-erythro-1-(imidazol-4-yl)glycerol 3-phosphate + 5-amino-1-(5-phospho-beta-D-ribosyl)imidazole-4-carboxamide + L-glutamate + H(+) [RHEA:24793]
  L-glutamine + H2O = L-glutamate + NH4(+) [RHEA:15889]
  Location: Cytoplasm
  Evidence for the pathway: by sequence model
Step 6 of 9: Imidazoleglycerol-phosphate dehydratase, gene hisB (LMHCC_2065), UniProt B8DA59, EC 4.2.1.19
  D-erythro-1-(imidazol-4-yl)glycerol 3-phosphate = 3-(imidazol-4-yl)-2-oxopropyl phosphate + H2O [RHEA:11040]
  Location: Cytoplasm
  Evidence for the pathway: by sequence model
Step 7 of 9: Histidinol-phosphate aminotransferase, gene hisC (LMHCC_0631), UniProt B8DC01, EC 2.6.1.9
  L-histidinol phosphate + 2-oxoglutarate = 3-(imidazol-4-yl)-2-oxopropyl phosphate + L-glutamate [RHEA:23744]
  Cofactors: pyridoxal 5'-phosphate
  Evidence for the pathway: by sequence model

Pathway: L-histidine biosynthesis (amino-acid biosynthesis) in Listeria monocytogenes serotype 4a (strain HCC23).
